Organism: Bacillales
Source: RegPrecise 3
Regulator type: Transcription factor
Regulation mode: repressor
Genomes: Bacillus subtilis subsp. subtilis str. 168 (2 genes); Bacillus cereus ATCC 14579 (1 genes); Bacillus licheniformis DSM 13 (2 genes); Bacillus pumilus SAFR-032 (2 genes); Bacillus amyloliquefaciens FZB42 (2 genes)
Most common sites: GGAATGAATATTCATTCC, GGAATGAATTTTCATTCC, GGAATGAACGTTCATTCC, GGAATGAATGTTCATTCC

Regulated gene orthologs, most conserved first:
- fatR (Transcriptional regulator for cytochrome P450 102A3, TetR family): 5 of 5 genomes (BSU27170, BC2936, BLi02849, BPUM_1679, RBAM_024270)
- cypB (Cytochrome P450 CYP102A3): 4 of 5 genomes (BSU27160, BLi02848, BPUM_1680, RBAM_024260)

Regulog: FatR - Bacillales
Biological process: Toxic fatty acid stress response
Effector: Oleate; Gamma-linolenic acid; Linoleate; Phytanate
Regulator family: TetR
